(5-(2,4-bis((3S)-3-methylmorpholin-4-yl)pyrido(2,3-d)pyrimidin-7-yl)-2-methoxyphenyl)methanol
Mus musculus, Comparative Toxicogenomics Database, MeSH C546624

(5-(2,4-bis((3S)-3-methylmorpholin-4-yl)pyrido(2,3-d)pyrimidin-7-yl)-2-methoxyphenyl)methanol results in decreased phosphorylation of protein:
- Akt1, Sgk1 (PMID 21407213)
